Data on one enzyme class from the literature (BRENDA)
Reaction: ATP + Urm1p-terminal-Gly = diphosphate + Urm1p-terminal-Gly-AMP

Natural substrates and products:
- ATP + Urm1p-terminal-Gly -> diphosphate + Urm1p-terminal-Gly-AMP (Uba4p first adenylates and then directly transfers sulfur onto Urm1p); Saccharomyces cerevisiae [Leidel 2009]
- Urm1p-terminal-Gly-AMP + Uba4-SSH -> Urm1p-terminal-Gly-COSH + human MOCS2A-SH + AMP (the N-terminal domain of Uba4 catalyzes the activation of Urm1 by formation of an acyl-adenylate bond. After adenylation, persulfurated Uba4 is able to form a thiocarboxylate group at the C-terminal glycine of Urm1. The formation of a thioester intermediate between Uba4 and Urm1 is not observed. The functional similarities between Uba4 and MOCS3 (protein essential for the biosynthesis of the molybdenum cofactor in human) further demonstrate the evolutionary link between ATP-dependent protein conjugation and ATP-dependent cofactor sulfuration); Saccharomyces cerevisiae [Schmitz 2008]

Substrates and products:
- ATP + human MOCS2A-terminal-Gly -> diphosphate + Urm1p-terminal-Gly-AMP (the N-terminal domain of Uba4 catalyzes the activation of either MOCS2A (protein essential for the biosynthesis of the molybdenum cofactor in human) or Urm1 by formation of an acyl-adenylate bond. After adenylation, persulfurated Uba4 is able to form a thiocarboxylate group at the C-terminal glycine of either Urm1 or MOCS2A. The formation of a thioester intermediate between Uba4 and Urm1 or MOCS2A is not observed. The functional similarities between Uba4 and MOCS3 further demonstrate the evolutionary link between ATP-dependent protein conjugation and ATP-dependent cofactor sulfuration); Saccharomyces cerevisiae [Schmitz 2008]
- ATP + Urm1p-terminal-Gly -> diphosphate + Urm1p-terminal-Gly-AMP (Uba4p first adenylates and then directly transfers sulfur onto Urm1p. Uba4p consists of an amino N-terminal nucleotide-binding domain (NBD), followed by a MoeZ motif and a carboxy C-terminal rhodanese domain (RHD). Urm1p, adenylated by the nucleotide-binding domain (NBD) of Uba4p, is converted to a Urm1p-thiocarboxylate by Uba4p rhodanese domain (RHD). The sulfur is then passed onto U34 either directly or with the help of Ncs6p/Ncs2p); Saccharomyces cerevisiae [Leidel 2009]
- ATP + Urm1p-terminal-Gly -> diphosphate + Urm1p-terminal-Gly-AMP (the N-terminal domain of Uba4 catalyzes the activation of Urm1 by formation of an acyl-adenylate bond. After adenylation, persulfurated Uba4 is able to form a thiocarboxylate group at the C-terminal glycine of Urm1); Saccharomyces cerevisiae [Schmitz 2008]

Subunits:
- domain structure of Uba4p, consists of an amino N-terminal nucleotide-binding domain (NBD), followed by a MoeZ motif and a carboxy C-terminal rhodanese domain (RHD). Urm1p, adenylated by the nucleotide-binding domain (NBD) of Uba4p, is converted to a Urm1p-thiocarboxylate by Uba4p rhodanese domain (RHD). The sulfur is then passed onto U34 either directly or with the help of Ncs6p/Ncs2p; Saccharomyces cerevisiae [Leidel 2009]

Cloning:
- expression in Escherichia coli; Saccharomyces cerevisiae [Schmitz 2008]

Purification:
- purification of Uba and copurification of stable heterotetrameric complexes of Uba4 with both human Urm1 and MOCS2A; Saccharomyces cerevisiae [Schmitz 2008]

Enzyme: EC 2.7.7.B4: adenylyltransferase UBA4.
Class: Transferases > Transferring phosphorus-containing groups > Nucleotidyltransferases
Synonyms: N-terminal domain of Uba4, nucleotide-binding domain of Uba4p, Uba4, Uba4p
Protein:
- UBA4 (P38820); Saccharomyces cerevisiae [Schmitz 2008, Leidel 2009]
Names used:
- N-terminal domain of Uba4; Saccharomyces cerevisiae [Schmitz 2008]
- nucleotide-binding domain of Uba4p; Saccharomyces cerevisiae [Leidel 2009]
- Uba4; Saccharomyces cerevisiae [Schmitz 2008, Leidel 2009]

References:
[Schmitz 2008] Schmitz, J.; Chowdhury, M.M.; Hänzelmann, P.; Nimtz, M.; Lee, E.Y.; Schindelin, H.; Leimkühler, S. The sulfurtransferase activity of Uba4 presents a link between ubiquitin-like protein conjugation and activation of sulfur carrier proteins (2008), Biochemistry, 47, 6479-6489.
[Leidel 2009] Leidel, S.; Pedrioli, P.G.; Bucher, T.; Brost, R.; Costanzo, M.; Schmidt, A.; Aebersold, R.; Boone, C.; Hofmann, K.; Peter, M. Ubiquitin-related modifier Urm1 acts as a sulphur carrier in thiolation of eukaryotic transfer RNA (2009), Nature, 458, 228-232.